(2S)-Flavanone
KEGG compound C02099
Also called: (2S)-Flavan-4-one

Properties
  Formula: C15H12O2
  Exact mass: 224.0837
  Mol weight: 224.25

Reactions
  (2S)-Flavan-4-ol + NADP+ <=> (2S)-Flavanone + NADPH + H+ (R03827, EC 1.1.1.234)
  (2S)-Flavanone + 2-Oxoglutarate + Oxygen <=> (2R,3R)-Dihydroflavonol + Succinate + CO2 (R07329, EC 1.14.11.9)

Comment
  Generic compound in reaction hierarchy

Cross-references
  PubChem: 5182
  ChEBI: 15606
